Caption: Schematic of mevalonic pathway and illustration of the inhibition effect of simvastatin on Brucella invasion through suppression of mevalonate pathway. Simvastatin inhibits the conversion of HMG-CoA to mevalonate, leading to the inhibition of GGPP and FPP synthesis, which regulates the prenylation of some GTPase such as Ras and Rho families (A). Inhibiting GTPase synthesis caused by simvastatin treatment affects the activation of GTPase lead to the reduced B. abortus internalization into RAW 264.7 cells (B). Abbreviations: HMG-CoA: 3-hydroxy-3-methylglutaryl coenzyme A; FPP: farnesyl pyrophosphate; GGPP: geranylgeranyl pyrophosphate.
Paper: Simvastatin Inhibits Brucella abortus Invasion into RAW 264.7 Cells through Suppression of the Mevalonate Pathway and Promotes Host Immunity during Infection in a Mouse Model. Trang Thi Nguyen, et al. Int J Mol Sci. 2022 Aug;23(15):8337. PMC9368445, F6
Pathway figure: Simvastatin Inhibits Brucella abortus Invasion into RAW 264.7 Cells through Suppression of the Mevalonate Pathway and Promotes Host Immunity during Infection in a Mouse Model
